Relations of Homo sapiens SNORD42A in Comparative Toxicogenomics Database, through Pathway Commons

SNORD42A is affected by (-)-epigallocatechin 3-gallate [PMID 22079256]; Lactic Acid [PMID 30851411]; benzo[a]pyrene [PMID 27901495]; potassium chromate [PMID 22079256]; versicolorin A [PMID 32106047].